Pathway figure: Fluid shear stress and cyclic stretch-mediated mechanisms of cellular metabolism
Paper: Cellular mechanometabolism: stimuli and implications. Ismael Ortiz, et al. EMBO Rep. 2026 Jun;27(11). PMC13260949, F2
Automatic matches of the figure's words to Homo sapiens gene names (unchecked): MTOR, LDHA, PIEZO1

Caption: Under fluid shear stress, cells upregulate the piezo1 ion channel and shift their metabolism from glycolysis to OXPHOS by lowering cholesterol and free NAD(P)H levels, while increasing fatty acid levels and calcium influx. Cyclic stretch also activates the piezo1 ion channel, which then promotes glycolysis either through nuclear co-localization of YAP or by activating the AKT/mTOR/p70S6K pathway. OXPHOS oxidative phosphorylation, YAP Yes-associated protein, LDHA lactate dehydrogenase A, AKT protein kinase B, mTOR mammalian target of rapamycin, NAD(P)H nicotinamide adenine dinucleotide phosphate. The green arrow indicates an increase; the red arrow indicates a decrease
